OAZ1 (ornithine decarboxylase antizyme 1)
Signalling relations curated in SPIKE. Organism: Homo sapiens.

- Interacts with: ODC1 (IP) [PMID 16713569]; ATXN1 (IP) [PMID 16713569]